20alpha-Hydroxyprogesterone (cpd02499) in ModelSEED biochemistry

formula C21H32O2, charge 0, mass 316.0

BiGG aprgstrn

Formed in:
- NADH + H+ + Progesterone <=> NAD + 20alpha-Hydroxyprogesterone (rxn01582, EC 1.1.1.149)
- NADPH + H+ + Progesterone <=> NADP + 20alpha-Hydroxyprogesterone (rxn01584, EC 1.1.1.149)